BCL-3 regulation of the atypical NFKB signalling pathway
The role of B-Cell Lymphoma-3 (BCL-3) in enabling the hallmarks of cancer: implications for the treatment of colorectal carcinogenesis. Danny N Legge, et al. Carcinogenesis. 2020 May;41(3):249-256. PMC7221501, F2

BCL-3 regulation of the atypical NF-κB signalling pathway. The atypical pathway is defined as the activation of the NF-κB p50 and p52 homodimers. BCL-3 acts as a regulator of the atypical NF-κB pathway by binding to processed p50 and p52 homodimers to repress or activate a subset of NF-κB regulated genes. In terms of transcriptional regulation, BCL-3 stabilizes repressive p50 homodimers bound to κB sites by inhibiting ubiquitination and subsequent proteolytic degradation of p50 homodimers. Additionally, BCL-3 can also recruit co-repressors CtBP and HDAC3 to repress transcription of NF-κB target genes. Conversely, BCL-3 directly activates transcription of NF-κB target genes by associating with p50 and p52 homodimers, providing these homodimers with two transactivation domains that they otherwise lack. BCL-3 can also remove repressive p50 homodimers situated at κB sites on DNA, allowing NF-κB heterodimers (p65/p50) associated with canonical signalling to activate transcription at these sites. Whilst BCL-3 is known to directly interact with p52 homodimers, the mechanism by which BCL-3 regulates p52 homodimer activation remains to be elucidated however it is speculated to follow a similar mechanism to p50 homodimers. Figure created with BioRender.com.

Possible Homo sapiens genes, matched automatically to the figure's text: BCL3, HDAC3
